N-Methylphenylethanolamine
KEGG compound C03711
Also called: alpha-[(Methylamino)methyl]-benzyl alcohol

## Properties
  Formula: C9H13NO
  Exact mass: 151.0997
  Mol weight: 151.21

## Reactions
  S-Adenosyl-L-methionine + Phenylethanolamine <=> S-Adenosyl-L-homocysteine + N-Methylphenylethanolamine (R04033, EC 2.1.1.28)

## Cross-references
  CAS: 68579-60-2
  PubChem: 6479
  ChEBI: 167510 16913
  NIKKAJI: J237.522B
